Signalling to ERK5
Signed pathway graph from Reactome. Organism: Homo sapiens.
Genes (2): MAP2K5, MAPK7

- ATP activates or gives rise to (+) ADP; UniProt:Q13164 MAPK7 subunit 1 815 1-815
- MAP2K5 activates or gives rise to (+) UniProt:Q13164 MAPK7 subunit 1 815 1-815
- UniProt:Q13164 MAPK7 subunit 1 815 1-815 activates or gives rise to (+) ADP; UniProt:Q13164 MAPK7 subunit 1 815 1-815